Chlorophyll biosynthesis (light-independent) in Pinus koraiensis (Korean pine)

Class: Porphyrin-containing compound metabolism

Member: Light-independent protochlorophyllide reductase subunit B, gene chlB, UniProt Q85X76, EC 1.3.7.7
  chlorophyllide a + oxidized 2[4Fe-4S]-[ferredoxin] + 2 ADP + 2 phosphate = protochlorophyllide a + reduced 2[4Fe-4S]-[ferredoxin] + 2 ATP + 2 H2O [RHEA:28202]
  Cofactors: [4Fe-4S] cluster
  Location: Plastid, chloroplast
  Evidence for the pathway: by sequence model
Member: Light-independent protochlorophyllide reductase iron-sulfur ATP-binding protein, gene chlL, UniProt Q85WT6, EC 1.3.7.7
  chlorophyllide a + oxidized 2[4Fe-4S]-[ferredoxin] + 2 ADP + 2 phosphate = protochlorophyllide a + reduced 2[4Fe-4S]-[ferredoxin] + 2 ATP + 2 H2O [RHEA:28202]
  Cofactors: [4Fe-4S] cluster
  Location: Plastid, chloroplast
  Evidence for the pathway: by sequence model
Member: Light-independent protochlorophyllide reductase subunit N, gene chlN, UniProt Q85WU5, EC 1.3.7.7
  chlorophyllide a + oxidized 2[4Fe-4S]-[ferredoxin] + 2 ADP + 2 phosphate = protochlorophyllide a + reduced 2[4Fe-4S]-[ferredoxin] + 2 ATP + 2 H2O [RHEA:28202]
  Cofactors: [4Fe-4S] cluster
  Location: Plastid, chloroplast
  Evidence for the pathway: by sequence model
